Methylglyoxal degradation in Chelativorans sp. (strain BNC1)

Class: Secondary metabolite metabolism

Sub-pathway: (R)-lactate from methylglyoxal
Step 2 of 2: Hydroxyacylglutathione hydrolase, gene gloB (Meso_3080), UniProt Q11DS3, EC 3.1.2.6
  an S-(2-hydroxyacyl)glutathione + H2O = a 2-hydroxy carboxylate + glutathione + H(+) [RHEA:21864]
  Cofactors: Zn(2+)
  Evidence for the pathway: by sequence model
